Pathway figure: Overproduction of Alpha-Lipoic Acid by Gene Manipulated Escherichia coli
Paper: Overproduction of α-Lipoic Acid by Gene Manipulated Escherichia coli. Yirong Sun, et al. PLoS One. 2017;12(1):e0169369. PMC5222372, F1
Candidate Homo sapiens genes, from OCR of the figure and alias matching: APOD, LIPB, LIPA

Caption: The roundish rectangle represents an E. coli cell. Two complementary systems for protein lipoylation in E. coli are shown. Exogenous lipoic acid or octanoic acid is transferred to unlipoylated apo proteins in an ATP-dependent manner by LplA. The second E. coli pathway requires LipB to transfer endogenously synthesized octanoic acid to apo proteins, which then becomes the substrate for sulfur insertion by LipA. The carboxyl group of octanoic acid and lipoic acid is linked to the ε-amino group of a specific lysine residue of the lipoyl domain of the E2 subunit.
